Reaction: Acetyl-CoA + Gentamicin C <-> Coenzyme A + N6'-Acetylgentamicin C (SABIO-RK)

Enterococcus faecalis: Acyltransferases (EC 2.3.1), aacA-aphD (P0A0C2). Source: Prodigious substrate specificity of AAC(6')-APH(2''), an aminoglycoside antibiotic resistance determinant in enterococci and staphylococci (PMID 10021417).
  Gentamicin C + Acetyl-CoA => N6'-Acetylgentamicin C + Coenzyme A; rate law Substrate inhibition; recombinant; pH 7; concentration(unknown compound) 0.0008 mg/ml, Km(Gentamicin C) 4.6e-06 ± 1.5e-06 M, kcat/Km(Gentamicin C) 1.85e+05 M^-1 s^-1, concentration(Acetyl-CoA) 0.0001 M, kcat 0.85 ± 0.15 s^-1, Ki(Gentamicin C) 7.66e-05 ± 3.97e-05 M